Reaction: 6-O-trans-methoxy-mycolyl-beta-D-mannopyranosyl-1-phosphoheptaprenol + RH = a C86-trans-methoxy-mycolate-[pks13] + D-mannopyranosyl-1-phosphoheptaprenol
Not balanced or not checked.

The same reaction in each source database:
- ModelSEED: C86-trans-methoxy-mycolate-pks13 + D-mannopyranosyl-1-phosphoheptaprenol = RH + 6-O-trans-methoxy-mycolyl-beta-D-mannopyranosyl-1-phosphoheptaprenol

Names: C87-trans-mycolate O-mycolyltransferase

Source identifiers: ModelSEED rxn41971
MetaNetX MNXR184342
